Pathway figure: Model depicting a role for the insulin/FoxO signaling pathway in diapause regulation of the mosquito Culex pipiens
Paper: Mechanisms of animal diapause: recent developments from nematodes, crustaceans, insects, and fish. Steven C. Hand, et al. Am J Physiol Regul Integr Comp Physiol. 2016 Jun 1;310(11):R1193-R1211. PMC4935499, F6
Text mining of the figure suggests these Homo sapiens genes: FOXO6, FOXO4, FOXO3, FOXO1, CD36

Caption: Model depicting a role for the insulin/FoxO signaling pathway in diapause regulation of the mosquito Culex pipiens. A: in response to the long daylengths of early summer, insulin signaling leads to juvenile hormone (JH) synthesis and ovarian development and the concurrent suppression of the transcription factor Foxo. B: in response to short daylengths of autumn, insulin signaling is shut down, allowing the activation of FoxO, which, in turn, is hypothesized to generate many features of the diapause phenotype. [Based on results discussed in Refs. and ].
